# SoxR - Pseudomonadaceae

Organism: Pseudomonadaceae
Source: RegPrecise 3
Regulator type: Transcription factor
Regulation mode: activator (repressor)
Genomes: Pseudomonas putida KT2440 (7 genes); Pseudomonas aeruginosa PAO1 (7 genes); Pseudomonas fluorescens Pf-5 (2 genes); Pseudomonas entomophila L48 (3 genes); Pseudomonas mendocina ymp (2 genes)
Most common sites: AGCTCAACTTAACTTTAGGT, ACCTCGAGTTAAGTCAAGGT, ACCTCAAGTAAAGTTGAGCT, ACCTCGAGTTAACTTAAGGT, ACCTTGACTTTACTTGAGGT, ACCTCAAGTTAACTTGAGCT

Regulated gene orthologs, most conserved first:
- soxR (Redox-sensitive transcriptional activator, MerR family): 5 of 5 genomes (PP2060, PA2273, PFL_4160, PSEEN3530, Pmen_1341)
- PF03992 (Monooxygenase): 4 of 5 genomes (PP2235, PA2274, PFL_4159, PSEEN3529)
- mexH (RND transporter, membrane fusion protein): 2 of 5 genomes (PP2064, PA4206)
- mexI (RND transporter, membrane fusion protein): 2 of 5 genomes (PP2065, PA4207)
- PF01042 (Endoribonuclease L-PSP): 2 of 5 genomes (PP3522, PSEEN2338)
- PF09933 (Membrane protein): 1 of 5 genomes (PP2506)
- PF00106 (oxidoreductase, short-chain dehydrogenase/reductase family): 1 of 5 genomes (PP2507)
- PF07690 (Permease of the major facilitator superfamily): 1 of 5 genomes (PA3718)
- mexG (Membrane protein): 1 of 5 genomes (PA4205)
- opmD (RND transporter, outer membrane protein): 1 of 5 genomes (PA4208)
- PF03358 (NADPH-dependent FMN reductase): 1 of 5 genomes (Pmen_1342)

Biological process: Superoxide stress response
Effector: Paraquat
Regulator family: MerR
